Ortholog: mannuronan synthase
KEGG ortholog K19290
Symbol: alg8
EC: 2.4.1.33

Reactions catalysed:
* GDP-D-mannuronate + (beta-D-Mannuronate)n <=> (beta-D-Mannuronate)n + GDP (R08692)

Pathways:
* Fructose and mannose metabolism (map00051)
* Exopolysaccharide biosynthesis (map00543)
* Metabolic pathways (map01100)

Functional classification:
* KEGG Orthology (KO) > Brite Hierarchies > Protein families: metabolism > Glycosyltransferases
* Enzymes > 2. Transferases > 2.4  Glycosyltransferases > 2.4.1  Hexosyltransferases > 2.4.1.33  mannuronan synthase
* Glycosyltransferases > Polysaccharide > Bacterial polysaccharide (excluding LPS)

Genes in model organisms:
* Pseudomonas aeruginosa PAO1: alg8

Cross-references:
* COG: COG1215
* TC: 4.D.1.1.7 4.D.1.1.9
* CAZy: GT2

References:
* Maharaj R et al. Sequence of the alg8 and alg44 genes involved in the synthesis of alginate by Pseudomonas aeruginosa. Gene 136:267-9 (1993) PMID:8294014
* Remminghorst U and Rehm BH. In vitro alginate polymerization and the functional role of Alg8 in alginate production by Pseudomonas aeruginosa. Appl Environ Microbiol 72:298-305 (2006) doi:10.1128/AEM.72.1.298-305.2006
